Uhrf1bp1l: innate immunity interactions
Curated in InnateDB. Organism: Mus musculus.

Complex of 291 interactors (physical association; G3bp1 rna, Mug1 rna, Sepsecs rna, Kif24 rna, Rtn3 rna, Tmem210 rna, Bpifb5 rna, Bcas1 rna, Mamld1 rna, 4933411K16Rik rna, Mfge8 rna, Tead3 rna, Cope rna, P4htm rna, Dnttip1 rna, Rab11fip2 rna, Dnajc10 rna, Src rna, Fbxo28 rna, Fstl4 rna, Mrpl15 rna, Zc3h10 rna, Mob3b rna, Mt4 rna, Bdkrb1 rna, Hmox1 rna, 6030452D12Rik rna, Ubr3 rna, Ikbke rna, Ctnna1 rna, Dcaf7 rna, Kndc1 rna, Camk1g rna, Dcaf5 rna, Hira rna, Ranbp2 rna, Kpnb1 rna, Mink1 rna, BC025446 rna, 1700019G17Rik rna, Ddx17 rna, Taar9 rna, Pgf rna, Mapk8ip2 rna, Rps2 rna, Slc25a4 rna, Chid1 rna, Slc25a1 rna, Pycrl rna, Tmprss3 rna, Gm6460 rna, Draxin rna, Tnxb rna, Fus rna, Rangap1 rna, Stk17b rna, Gtpbp6 rna, Fgfr4 rna, Miox rna, 2310061C15Rik rna, Tnrc6c rna, Nlrc5 rna, Epn1 rna, Dlst rna, Neu1 rna, Asb13 rna, Rere rna, Luc7l2 rna, Srsf1 rna, Ccnc rna, Ebf4 rna, Chd4 rna, Mknk2 rna, Hadh rna, Scarf2 rna, 2310036O22Rik rna, Acsf2 rna, Cxcr4 rna, Ddi2 rna, Mtch2 rna, Zfp692 rna, Ifngr2 rna, March6 rna, Rundc3a rna, Snhg3 rna, Kpna2 rna, Sox15 rna, BC005537 rna, Hdac10 rna, Pcsk7 rna, Npm3 rna, Pfkl rna, Gabarap rna, Serpina10 rna, Ddx51 rna, Sdk2 rna, Csnk1g2 rna, Pi4ka rna, Rnf115 rna, Sumo3 rna, Gnpat rna, Masp2 rna, Tbrg4 rna, Vamp2 rna, Sdf2l1 rna, Alg9 rna, Cth rna, Parvg rna, Tssk5 rna, Sh3rf1 rna, Zranb2 rna, Sec24c rna, Recql5 rna, Psmd6 rna, Parl rna, Rsl24d1 rna, Rnf5 rna, Mdn1 rna, Rab4b rna, Rexo1 rna, Thumpd3 rna, Atp13a2 rna, Pou2af1 rna, Timm23 rna, Chd3 rna, Tmbim6 rna, Ifrd2 rna, Srsf5 rna, Gnas rna, Smg5 rna, Hnrnpab rna, Mal rna, Pex19 rna, Srpr rna, Rnf4 rna, Olfr1163 rna, Traf2 rna, Bap1 rna, Aspa rna, Shisa5 rna, Acaca rna, Ddx50 rna, Olfr684 rna, Rbx1 rna, Coq6 rna, Dtnb rna, Eif4g1 rna, Morc2a rna, Opn5 rna, Anapc2 rna, Lrrc33 rna, Rabggtb rna, Pdia6 rna, Tcf3 rna, Glt8d1 rna, Wdr61 rna, Inhbb rna, Adnp2 rna, Ilf3 rna, Ubp1 rna, Ranbp3 rna, R3hdm1 rna, Mcm7 rna, Xrn2 rna, Hiat1 rna, Mcm4 rna, Pa2g4 rna, P2rx4 rna, Dand5 rna, Slc29a1 rna, Elovl1 rna, Ccna2 rna, Rbm38 rna, Dtymk rna, Appbp2 rna, ORF61 rna, Mef2d rna, Mkrn1 rna, Tkt rna, Ddx49 rna, Dgkz rna, Amy1 rna, Nat10 rna, Ankzf1 rna, Cabin1 rna, Ptp4a2 rna, Lactb2 rna, Pml rna, Imp3 rna, Polr2d rna, Bst2 rna, Emd rna, 2010204K13Rik rna, D4Wsu53e rna, Lrrc71 rna, Rcl1 rna, Arhgap23 rna, Ahcy rna, Bhlhe40 rna, Cyb5r1 rna, Bag3 rna, Ivns1abp rna, Lphn1 rna, Ak2 rna, Spcs3 rna, Tug1 rna, Nedd8 rna, B4galt1 rna, Pitpnm2 rna, 2410001C21Rik rna, Actc1 rna, Rasal1 rna, Rnf123 rna, TDPOZ1 rna, 1300001I01Rik rna, Xrcc6bp1 rna, Rer1 rna, Cyb5b rna, Pcnp rna, Stmn1 rna, Nup62 rna, Gna11 rna, Ncapd2 rna, Dpp7 rna, Vipas39 rna, Arfgap1 rna, Cd72 rna, Mll2 rna, Klhdc2 rna, Mll3 rna, Rmnd1 rna, 2810008D09Rik rna, Wdr77 rna, Slc35c2 rna, Tlk2 rna, Pdcd6 rna, Irf3 rna, Rgl2 rna, Rrnad1 rna, Clk1 rna, BC005624 rna, Zcchc17 rna, Fermt3 rna, Dync1li1 rna, Ing4 rna, Ace rna, Mettl22 rna, Tef rna, Dnaja3 rna, Pafah1b3 rna, Pdcd11 rna, Atp2a1 rna, Sall1 rna, Ctsa rna, Atg4d rna, Rbm6 rna, Slc25a12 rna, Psmb7 rna, Dctn2 rna, Ino80 rna, Chtop rna, Fbxl3 rna, Bmi1 rna, Csnk1d rna, Arl1 rna, Clcn4-2 rna, Tuba3a rna, Oxct1 rna, Trim25 rna, Tbc1d23 rna, Pnp rna, Mbtd1 rna, Trim11 rna, Akt3 rna, Kif1c rna, Prpsap1 rna, Smap2 rna, Larp1 rna, Olfr456 rna, Supt4h1 rna, Spata2 rna, Uhrf1bp1l rna, Sae1 rna). rna immunoprecipitation, B cell, spleen, PMID 23553835